Caption: Fucosylation pathways in mammals. Two different cytosolic pathways lead to formation of GDP–fucose. The constitutively active de novo pathway converts GDP–mannose into GDP–fucose via oxidation, epimerization, and reduction catalyzed by two enzymes (GMD and FX). The salvage pathway initiates with free fucose, delivered to the cytosol from extracellular sources (shown) or from intracellular (lysosomal) sources (not depicted). GDP–fucose from this pathway is then transported into the Golgi lumen where it is used by fucosyltransferases, whose catalytic domains reside within the Golgi lumen. Fucosylation, and other glycosylation events lead to the synthesis of cell surface glycoconjugates with structures (highlighted in color) that contribute to selectin recognition (), Notch signaling (), interactions between microbes and their mammalian hosts (), or to binding by pea lectin (PSA).
Paper: Conditional control of selectin ligand expression and global fucosylation events in mice with a targeted mutation at the FX locus. Peter L. Smith, et al. J Cell Biol. 2002 Aug 19;158(4):801-815. PMC2174027, F1
Pathway figure: Fucosylation pathways in mammals
